# CHK2 (checkpoint kinase 2)

Organism: Homo sapiens
Source: Phospho.ELM

Substrates and sites (6):
- BRCA1 (BRCA1 DNA repair associated): S988
- CDC25A (cell division cycle 25A): S124 GCSPALKRSHSDSLDHDIFQL; S178 GKDLFTQRQNSAPARMLSSNE; S279 TRSVLKRPERSQEESPPGSTK; S293 SPPGSTKRRKSMSGASPKEST; PMID 11298456, 12676583
- CDC25C (cell division cycle 25C): S216 VSRSGLYRSPSMPENLNRPRL; PMID 10744722, 9836640
- CHEK2 (checkpoint kinase 2): T68 GTLSSLETVSTQELYSIPEDQ; T383 KILGETSLMRTLCGTPTYLAP; T387 ETSLMRTLCGTPTYLAPEVLV; S516 TALPQVLAQPSTSRKRPREGE; PMID 11901158, 11390408, 12805407
- E2F1 (E2F transcription factor 1): S364 EQEPLLSRMGSLRAPVDEDRL; PMID 12717439
- TP53 (tumor protein p53): S20 VEPPLSQETFSDLWKLLPENN; PMID 17339337
